Organism: Solidesulfovibrio magneticus (strain ATCC 700980 / DSM 13731 / RS-1) (Desulfovibrio magneticus)

Member: Glycerol-3-phosphate dehydrogenase [NAD(P)+], gene gpsA (DMR_11830), UniProt C4XLT6, EC 1.1.1.94
  dihydroxyacetone phosphate + NADH + H(+) => sn-glycerol 3-phosphate + NAD(+) [RHEA:11092]
  dihydroxyacetone phosphate + NADPH + H(+) => sn-glycerol 3-phosphate + NADP(+) [RHEA:11096]
  Location: Cytoplasm
  Evidence for the pathway: by sequence model

Pathway: glycerophospholipid metabolism (membrane lipid metabolism) in Solidesulfovibrio magneticus (strain ATCC 700980 / DSM 13731 / RS-1) (Desulfovibrio magneticus).
